# RRTF1 regulon

Organism: Arabidopsis thaliana
Source: AGRIS AtRegNet

Targets (1):
- CCoAOMT1 (AT4G34050), S-adenosyl-L-methionine-dependent methyltransferases superfamily protein: direct, Taylor-Teeples et al. 2014, PMID 25533953

Regulator gene: AT4G34410, redox responsive transcription factor 1
